Organism: Penicillium griseofulvum NRRL 35584
Core enzymes: TC (Class1)

Genes, in cluster order
- peniA (QDO73502.1): terpene synthase PeniA
- peniB (QDO73503.1): cytochrome P450 monooxygenase PeniB
- peniC (QDO73504.1): FAD-dependent monooxygenase PeniC
- peniD (QDO73505.1): 2OG-Fe(II)-dependent dioxygenase PeniD
- peniE (QDO73506.1): acetyltransferase PeniE
- peniF (QDO73507.1): 2OG-Fe(II)-dependent dioxygenase PeniF

References: PMID 30908782, doi:10.1002/anie.201813722

The cluster makes penifulvin A (FunBGCs FBGC00147).